RHEA:77359: 2-oxopentanoate + N(omega),N(omega)-dimethyl-L-arginine = 5-(3,3-dimethylguanidino)-2-oxopentanoate + L-2-aminopentanoate

Left side:
- 2-oxopentanoate: CHEBI:28644; formula C5H7O3, charge -1; SMILES CCCC(=O)C(=O)[O-]
- N(omega),N(omega)-dimethyl-L-arginine [Nω,Nω-dimethyl-L-argininium(1+)]: CHEBI:58326; formula C8H19N4O2, charge 1; SMILES CN(C)C(=[NH2+])NCCC[C@H]([NH3+])C(=O)[O-]
Right side:
- 5-(3,3-dimethylguanidino)-2-oxopentanoate: CHEBI:197301; formula C8H15N3O3, charge 0; SMILES CN(C)C(=[NH2+])NCCCC(=O)C(=O)[O-]
- L-2-aminopentanoate [L-2-aminopentanoic acid zwitterion]: CHEBI:58441; formula C5H11NO2, charge 0; SMILES CCC[C@H]([NH3+])C(=O)[O-]
Reaction SMILES (left to right): CCCC(=O)C(=O)[O-].CN(C)C(=[NH2+])NCCC[C@H]([NH3+])C(=O)[O-]>>CN(C)C(=[NH2+])NCCCC(=O)C(=O)[O-].CCC[C@H]([NH3+])C(=O)[O-]
Status: approved, chemically balanced.

Enzymes curated in Swiss-Prot (5 proteins, 5 organisms):
- Rattus norvegicus (Rat): Agxt2, Alanine--glyoxylate aminotransferase 2, mitochondrial (Q64565; experimental; PMID:2123486)
- Bos taurus (Bovine): AGXT2, Alanine--glyoxylate aminotransferase 2, mitochondrial (Q17QF0; by similarity)
- Homo sapiens (Human): AGXT2, Alanine--glyoxylate aminotransferase 2, mitochondrial (Q9BYV1; by similarity)
- Mus musculus (Mouse): Agxt2, Alanine--glyoxylate aminotransferase 2, mitochondrial (Q3UEG6; by similarity)
- Pongo abelii (Sumatran orangutan) (Pongo pygmaeus abelii): AGXT2, Alanine--glyoxylate aminotransferase 2, mitochondrial (Q5RFA3; by similarity)

Literature: PMID:2123486
